Oxotremorine
Homo sapiens, Comparative Toxicogenomics Database, MeSH D010095

Oxotremorine results in increased activity of protein:
- EDN1 (PMID 22796455)

Oxotremorine results in increased expression of mRNA:
- EDN1 (PMID 22796455)

Interactions in context:
- Bosentan inhibits the reaction [Oxotremorine results in increased activity of EDN1 protein] (PMID 22796455)
- olodaterol inhibits the reaction [Oxotremorine results in increased expression of EDN1 mRNA] (PMID 22796455)
- [Oxotremorine co-treated with TGFB1 protein] results in increased expression of EDN1 mRNA (PMID 22796455)
- Tiotropium Bromide inhibits the reaction [Oxotremorine results in increased expression of EDN1 mRNA] (PMID 22796455)
